Receptor: CD34
Organism: Homo sapiens
Protein name: Hematopoietic progenitor cell antigen CD34

Ligands in cell-cell communication lists:
1. SELL (L-selectin): listed by Baccin 2019 (via LIANA), CellChatDB (via LIANA), CellChatDB v2, Cellinker (via LIANA), NicheNet v1, OmniPath ligrecextra; most lists have ligand and receptor the other way round; SELL signalling; cell-cell contact; predicted; PMID 7692600, 8977216, 12889478
2. SELP (P-selectin): listed by Baccin 2019 (via LIANA); most lists have ligand and receptor the other way round